Pathway: D-galactonate degradation
Organism: Escherichia coli (strain SE11)

Class: Carbohydrate acid metabolism

Sub-pathway: D-glyceraldehyde 3-phosphate and pyruvate from D-galactonate
Step 1 of 3: D-galactonate dehydratase, gene dgoD (ECSE_3978), UniProt B6I3S5, EC 4.2.1.6
  D-galactonate = 2-dehydro-3-deoxy-D-galactonate + H2O [RHEA:18649]
  Cofactors: Mg(2+)
  Function: Catalyzes the dehydration of D-galactonate to 2-keto-3-deoxy-D-galactonate.
  Evidence for the pathway: by sequence model
